MNXR164835: reaction in the MetaNetX namespace

Reaction: S-adenosyl-L-homocysteine (MNXM1102167) + (6E,11E,13S,15R,16R)-3-methylacetyl-5,13,15,16-tetrahydroxy-11-(2-methoxy-2-oxoethylidene)-8,8-dimethyl-9-oxoheptadec-2,6-dienoyl-[BryB polyketide synthase] (MNXM743753) = S-adenosyl-L-methionine (MNXM1363767) + (6E,11E,13S,15R,16R)-3-acetyl-5,13,15,16-tetrahydroxy-11-(2-methoxy-2-oxoethylidene)-8,8-dimethyl-9-oxoheptadec-2,6-dienoyl-[BryB polyketide synthase] (MNXM743747)
Mass and charge balanced.
EC numbers: 2.1.1

The same reaction in each source database:
- MetaCyc RXN-20471: S-adenosyl-L-methionine + (6E,11E,13S,15R,16R)-3-acetyl-5,13,15,16-tetrahydroxy-11-(2-methoxy-2-oxoethylidene)-8,8-dimethyl-9-oxoheptadec-2,6-dienoyl-[BryB polyketide synthase] => S-adenosyl-L-homocysteine + (6E,11E,13S,15R,16R)-3-methylacetyl-5,13,15,16-tetrahydroxy-11-(2-methoxy-2-oxoethylidene)-8,8-dimethyl-9-oxoheptadec-2,6-dienoyl-[BryB polyketide synthase]
